# deoxyribonuclease V
EC 3.1.21.7
Class: Hydrolases > Acting on ester bonds > Endodeoxyribonucleases producing 5'-phosphomonoesters
Also called: endodeoxyribonuclease V; DNase V; Escherichia coli endodeoxyribonuclease V

Reaction:
* Endonucleolytic cleavage at apurinic or apyrimidinic sites to products with a 5'-phosphate

Comment:
* Previously classified erroneously as EC 3.1.22.3.

Orthologs:
* deoxyribonuclease V (nfi, K05982): E. coli nfi

History:
* EC 3.1.21.7 created 1978 as EC 3.1.22.3, transferred 2001 to EC 3.1.21.7

References:
* Gates FT 3rd and Linn S. Endonuclease V of Escherichia coli. J Biol Chem 252:1647-53 (1977) PMID:14159
